Reaction: H2O + S-3,3-Dimethylbutyl thioacetate <-> Acetate + 3,3-Dimethylbutanethiol (SABIO-RK)

Homo sapiens: acetylcholinesterase (EC 3.1.1.7), ACHE (P22303). Source: Dissection of the human acetylcholinesterase active center determinants of substrate specificity. Identification of residues constituting the anionic site, the hydrophobic site, and the acyl pocket (PMID 8349597).
  H2O + S-3,3-Dimethylbutyl thioacetate => Acetate + 3,3-Dimethylbutanethiol; rate law Michaelis-Menten; recombinant; pH 8, 27 °C; kcat 866.7 s^-1, Km(S-3,3-Dimethylbutyl thioacetate) 0.00045 M, kcat/Km(S-3,3-Dimethylbutyl thioacetate) 1.933e+06 M^-1 s^-1
  H2O + S-3,3-Dimethylbutyl thioacetate => 3,3-Dimethylbutanethiol + Acetate
  H2O + S-3,3-Dimethylbutyl thioacetate => Acetate + 3,3-Dimethylbutanethiol
  S-3,3-Dimethylbutyl thioacetate + H2O => Acetate + 3,3-Dimethylbutanethiol
  H2O + S-3,3-Dimethylbutyl thioacetate => Acetate + 3,3-Dimethylbutanethiol; inhibited by Edrophonium; rate law Competitive inhibition (rev); recombinant; pH 8, 27 °C; concentration(Edrophonium) 0 to 0.00015 M, Km(S-3,3-Dimethylbutyl thioacetate) 0.00045 M, Ki(Edrophonium) 7e-07 M
  H2O + S-3,3-Dimethylbutyl thioacetate => 3,3-Dimethylbutanethiol + Acetate; inhibited by Edrophonium
  S-3,3-Dimethylbutyl thioacetate + H2O => 3,3-Dimethylbutanethiol + Acetate; inhibited by Edrophonium
  S-3,3-Dimethylbutyl thioacetate + H2O => Acetate + 3,3-Dimethylbutanethiol; inhibited by Propidium; rate law Mixed inhibition; recombinant; pH 8, 27 °C; kcat 866.7 s^-1, concentration(S-3,3-Dimethylbutyl thioacetate) 0.0001 to 0.001 M, Ki(Propidium) 9e-07 M, Km(S-3,3-Dimethylbutyl thioacetate) 0.00045 M, Ki(Propidium) 1e-06 M, concentration(Propidium) 0 to 1e-05 M
  H2O + S-3,3-Dimethylbutyl thioacetate => 3,3-Dimethylbutanethiol + Acetate; inhibited by Propidium